BCL6B: pathway-derived functional interactions
Reactome functional interaction network. Organism: Homo sapiens.

- BCL6B is acted on by [expression control] EP300.